ASXL1: innate immunity interactions
Curated in InnateDB. Organism: Homo sapiens.

APP interacts with ASXL1 (physical association). protein array, PMID 21832049
Phosphorylation of ASXL1 by SRPK1 (phosphorylation reaction; SRPK1 as enzyme, ASXL1 as enzyme target). protein kinase assay, PMID 23602568